adenosylhomocysteine nucleosidase
Rhea reaction RHEA:17805

Enzyme classification: EC 3.2.2.9, adenosylhomocysteine nucleosidase
Equation: S-adenosyl-L-homocysteine + H2O = S-(5-deoxy-D-ribos-5-yl)-L-homocysteine + adenine
Left side:
- S-adenosyl-L-homocysteine [S-adenosyl-L-homocysteine zwitterion]: CHEBI:57856; formula C14H20N6O5S, charge 0; SMILES Nc1ncnc2c1ncn2[C@@H]1O[C@H](CSCC[C@H]([NH3+])C(=O)[O-])[C@@H](O)[C@H]1O
- H2O [water]: CHEBI:15377; formula H2O, charge 0; SMILES O
Right side:
- S-(5-deoxy-D-ribos-5-yl)-L-homocysteine [S-(5-deoxy-D-ribos-5-yl)-L-homocysteine zwitterion]: CHEBI:58195; formula C9H17NO6S, charge 0; SMILES [NH3+][C@@H](CCSC[C@H]1OC(O)[C@H](O)[C@@H]1O)C(=O)[O-]
- adenine: CHEBI:16708; formula C5H5N5, charge 0; SMILES Nc1ncnc2[nH]cnc12
Reaction SMILES (left to right): NC1=NC=NC2=C1N=CN2[C@@H]1O[C@H](CSCC[C@H]([NH3+])C(=O)[O-])[C@@H](O)[C@H]1O.[H]O[H]>>[NH3+][C@@H](CCSC[C@H]1OC(O)[C@H](O)[C@@H]1O)C(=O)[O-].NC1=C2N=CNC2=NC=N1
Status: approved, chemically balanced.
Gene Ontology function: GO:0008782 adenosylhomocysteine nucleosidase activity
Cross-references: EcoCyc ADENOSYLHOMOCYSTEINE-NUCLEOSIDASE-RXN; MetaCyc ADENOSYLHOMOCYSTEINE-NUCLEOSIDASE-RXN; KEGG R00194

Enzymes curated in Swiss-Prot (194 proteins, 194 organisms):
- Arabidopsis thaliana (Mouse-ear cress): MTN2, 5'-methylthioadenosine/S-adenosylhomocysteine nucleosidase (Q7XA67; physiological direction left-to-right; experimental; PMID:18342331, PMID:19249293)
- Campylobacter jejuni subsp. jejuni serotype O:2 (strain ATCC 700819 / NCTC 11168): pfs, Aminodeoxyfutalosine nucleosidase (Q0PC20; experimental; PMID:21489995)
- Escherichia coli (strain K12): mtnN, 5'-methylthioadenosine/S-adenosylhomocysteine nucleosidase (P0AF12; experimental; PMID:16101288, PMID:3911944)
- Escherichia coli O45:K1 (strain S88 / ExPEC): mtnN, 5'-methylthioadenosine/S-adenosylhomocysteine nucleosidase (B7MBE2; physiological direction left-to-right; experimental; PMID:31950558)
- Helicobacter pylori (strain ATCC 700392 / 26695) (Campylobacter pylori): mtnN, Aminodeoxyfutalosine nucleosidase (O24915; experimental; PMID:21098241, PMID:24083939)
- Helicobacter pylori (strain J99 / ATCC 700824) (Campylobacter pylori J99): mtnN, Aminodeoxyfutalosine nucleosidase (Q9ZMY2; experimental; PMID:20954236, PMID:22891633)
- Klebsiella pneumoniae: mtnN, 5'-methylthioadenosine/S-adenosylhomocysteine nucleosidase (Q9R4A1; experimental; PMID:8694776)
- Actinobacillus pleuropneumoniae serotype 3 (strain JL03): mtnN, 5'-methylthioadenosine/S-adenosylhomocysteine nucleosidase (B0BRW3; by sequence model)
- Actinobacillus pleuropneumoniae serotype 5b (strain L20): mtnN, 5'-methylthioadenosine/S-adenosylhomocysteine nucleosidase (A3N2T5; by sequence model)
- Actinobacillus pleuropneumoniae serotype 7 (strain AP76): mtnN, 5'-methylthioadenosine/S-adenosylhomocysteine nucleosidase (B3H2N4; by sequence model)
- Actinobacillus succinogenes (strain ATCC 55618 / DSM 22257 / CCUG 43843 / 130Z): mtnN, 5'-methylthioadenosine/S-adenosylhomocysteine nucleosidase (A6VPH1; by sequence model)
- Aeromonas hydrophila subsp. hydrophila (strain ATCC 7966 / DSM 30187 / BCRC 13018 / CCUG 14551 / JCM 1027 / KCTC 2358 / NCIMB 9240 / NCTC 8049): mtnN, 5'-methylthioadenosine/S-adenosylhomocysteine nucleosidase (A0KIZ1; by sequence model)
- Aeromonas salmonicida (strain A449): mtnN, 5'-methylthioadenosine/S-adenosylhomocysteine nucleosidase (A4SP53; by sequence model)
- Aliivibrio fischeri (Vibrio fischeri): mtnN, 5'-methylthioadenosine/S-adenosylhomocysteine nucleosidase (A1IGA8; by sequence model)
- Aliivibrio fischeri (strain ATCC 700601 / ES114) (Vibrio fischeri): mtnN, 5'-methylthioadenosine/S-adenosylhomocysteine nucleosidase (Q5E2X3; by sequence model)
- Aliivibrio fischeri (strain MJ11) (Vibrio fischeri): mtnN, 5'-methylthioadenosine/S-adenosylhomocysteine nucleosidase (B5FAL1; by sequence model)
- Aliivibrio salmonicida (strain LFI1238) (Vibrio salmonicida (strain LFI1238)): mtnN, 5'-methylthioadenosine/S-adenosylhomocysteine nucleosidase (B6EKZ7; by sequence model)
- Anoxybacillus flavithermus (strain DSM 21510 / WK1): mtnN, 5'-methylthioadenosine/S-adenosylhomocysteine nucleosidase (B7GIU7; by sequence model)
- Bacillus anthracis: mtnN, 5'-methylthioadenosine/S-adenosylhomocysteine nucleosidase (Q81LL4; by sequence model)
- Bacillus anthracis (strain A0248): mtnN, 5'-methylthioadenosine/S-adenosylhomocysteine nucleosidase (C3P964; by sequence model)
- Bacillus anthracis (strain CDC 684 / NRRL 3495): mtnN, 5'-methylthioadenosine/S-adenosylhomocysteine nucleosidase (C3L5Y0; by sequence model)
- Bacillus cereus (strain 03BB102): mtnN, 5'-methylthioadenosine/S-adenosylhomocysteine nucleosidase (C1ESR9; by sequence model)
- Bacillus cereus (strain AH187): mtnN, 5'-methylthioadenosine/S-adenosylhomocysteine nucleosidase (B7HQD2; by sequence model)
- Bacillus cereus (strain AH820): mtnN, 5'-methylthioadenosine/S-adenosylhomocysteine nucleosidase (B7JP64; by sequence model)
- Bacillus cereus (strain ATCC 10987 / NRS 248): mtnN, 5'-methylthioadenosine/S-adenosylhomocysteine nucleosidase (Q730G0; by sequence model)
- Bacillus cereus (strain ATCC 14579 / DSM 31 / CCUG 7414 / JCM 2152 / NBRC 15305 / NCIMB 9373 / NCTC 2599 / NRRL B-3711): mtnN, 5'-methylthioadenosine/S-adenosylhomocysteine nucleosidase (Q812S1; by sequence model)
- Bacillus cereus (strain B4264): mtnN, 5'-methylthioadenosine/S-adenosylhomocysteine nucleosidase (B7HE08; by sequence model)
- Bacillus cereus (strain G9842): mtnN, 5'-methylthioadenosine/S-adenosylhomocysteine nucleosidase (B7IYM7; by sequence model)
- Bacillus cereus (strain ZK / E33L): mtnN, 5'-methylthioadenosine/S-adenosylhomocysteine nucleosidase (Q634H0; by sequence model)
- Bacillus cytotoxicus (strain DSM 22905 / CIP 110041 / 391-98 / NVH 391-98): mtnN, 5'-methylthioadenosine/S-adenosylhomocysteine nucleosidase (A7GT52; by sequence model)
- Bacillus licheniformis (strain ATCC 14580 / DSM 13 / JCM 2505 / CCUG 7422 / NBRC 12200 / NCIMB 9375 / NCTC 10341 / NRRL NRS-1264 / Gibson 46): mtnN, 5'-methylthioadenosine/S-adenosylhomocysteine nucleosidase (Q65GT9; by sequence model)
- Bacillus mycoides (strain KBAB4) (Bacillus weihenstephanensis): mtnN, 5'-methylthioadenosine/S-adenosylhomocysteine nucleosidase (A9VHZ5; by sequence model)
- Bacillus pumilus (strain SAFR-032): mtnN, 5'-methylthioadenosine/S-adenosylhomocysteine nucleosidase (A8FFL1; by sequence model)
- Bacillus subtilis (strain 168): mtnN, 5'-methylthioadenosine/S-adenosylhomocysteine nucleosidase (O32028; by sequence model)
- Bacillus thuringiensis (strain Al Hakam): mtnN, 5'-methylthioadenosine/S-adenosylhomocysteine nucleosidase (A0RIY7; by sequence model)
- Bacillus thuringiensis subsp. konkukian (strain 97-27): mtnN, 5'-methylthioadenosine/S-adenosylhomocysteine nucleosidase (Q6HDF1; by sequence model)
- Bacillus velezensis (strain DSM 23117 / BGSC 10A6 / LMG 26770 / FZB42) (Bacillus amyloliquefaciens subsp. plantarum): mtnN, 5'-methylthioadenosine/S-adenosylhomocysteine nucleosidase (A7Z721; by sequence model)
- Baumannia cicadellinicola subsp. Homalodisca coagulata: mtnN, 5'-methylthioadenosine/S-adenosylhomocysteine nucleosidase (Q1LTN6; by sequence model)
- Buchnera aphidicola subsp. Acyrthosiphon pisum (strain 5A): mtnN, 5'-methylthioadenosine/S-adenosylhomocysteine nucleosidase (B8D909; by sequence model)
- Buchnera aphidicola subsp. Acyrthosiphon pisum (strain APS) (Acyrthosiphon pisum symbiotic bacterium): mtnN, 5'-methylthioadenosine/S-adenosylhomocysteine nucleosidase (P57306; by sequence model)
- Buchnera aphidicola subsp. Acyrthosiphon pisum (strain Tuc7): mtnN, 5'-methylthioadenosine/S-adenosylhomocysteine nucleosidase (B8D7B4; by sequence model)
- Buchnera aphidicola subsp. Baizongia pistaciae (strain Bp): mtnN, 5'-methylthioadenosine/S-adenosylhomocysteine nucleosidase (Q89AQ7; by sequence model)
- Buchnera aphidicola subsp. Schizaphis graminum (strain Sg): mtnN, 5'-methylthioadenosine/S-adenosylhomocysteine nucleosidase (O51931; by sequence model)
- Chromohalobacter israelensis (strain ATCC BAA-138 / DSM 3043 / CIP 106854 / NCIMB 13768 / 1H11) (Chromohalobacter salexigens): mtnN, 5'-methylthioadenosine/S-adenosylhomocysteine nucleosidase (Q1QVV7; by sequence model)
- Citrobacter koseri (strain ATCC BAA-895 / CDC 4225-83 / SGSC4696): mtnN, 5'-methylthioadenosine/S-adenosylhomocysteine nucleosidase (A8ALC9; by sequence model)
- Colwellia psychrerythraea (strain 34H / ATCC BAA-681) (Vibrio psychroerythus): mtnN, 5'-methylthioadenosine/S-adenosylhomocysteine nucleosidase (Q47UY5; by sequence model)
- Cronobacter sakazakii (strain ATCC BAA-894) (Enterobacter sakazakii): mtnN, 5'-methylthioadenosine/S-adenosylhomocysteine nucleosidase (A7MGS5; by sequence model)
- Desulfotalea psychrophila (strain LSv54 / DSM 12343): mtnN, 5'-methylthioadenosine/S-adenosylhomocysteine nucleosidase (Q6AQW7; by sequence model)
- Edwardsiella ictaluri (strain 93-146): mtnN, 5'-methylthioadenosine/S-adenosylhomocysteine nucleosidase (C5BAP4; by sequence model)
- Enterobacter sp. (strain 638): mtnN, 5'-methylthioadenosine/S-adenosylhomocysteine nucleosidase (A4W6Q6; by sequence model)
- Erwinia tasmaniensis (strain DSM 17950 / CFBP 7177 / CIP 109463 / NCPPB 4357 / Et1/99): mtnN, 5'-methylthioadenosine/S-adenosylhomocysteine nucleosidase (B2VE28; by sequence model)
- Escherichia coli (strain 55989 / EAEC): mtnN, 5'-methylthioadenosine/S-adenosylhomocysteine nucleosidase (B7LGM1; by sequence model)
- Escherichia coli (strain ATCC 8739 / DSM 1576 / NBRC 3972 / NCIMB 8545 / WDCM 00012 / Crooks): mtnN, 5'-methylthioadenosine/S-adenosylhomocysteine nucleosidase (B1IQI1; by sequence model)
- Escherichia coli (strain K12 / DH10B): mtnN, 5'-methylthioadenosine/S-adenosylhomocysteine nucleosidase (B1XD29; by sequence model)
- Escherichia coli (strain K12 / MC4100 / BW2952): mtnN, 5'-methylthioadenosine/S-adenosylhomocysteine nucleosidase (C4ZRQ2; by sequence model)
- Escherichia coli (strain SE11): mtnN, 5'-methylthioadenosine/S-adenosylhomocysteine nucleosidase (B6HZD5; by sequence model)
- Escherichia coli (strain SMS-3-5 / SECEC): mtnN, 5'-methylthioadenosine/S-adenosylhomocysteine nucleosidase (B1LGW2; by sequence model)
- Escherichia coli (strain UTI89 / UPEC): mtnN, 5'-methylthioadenosine/S-adenosylhomocysteine nucleosidase (Q1RG29; by sequence model)
- Escherichia coli O127:H6 (strain E2348/69 / EPEC): mtnN, 5'-methylthioadenosine/S-adenosylhomocysteine nucleosidase (B7UIK6; by sequence model)
- Escherichia coli O139:H28 (strain E24377A / ETEC): mtnN, 5'-methylthioadenosine/S-adenosylhomocysteine nucleosidase (A7ZHQ1; by sequence model)
- Escherichia coli O157:H7: mtnN, 5'-methylthioadenosine/S-adenosylhomocysteine nucleosidase (P0AF14; by sequence model)
- Escherichia coli O157:H7 (strain EC4115 / EHEC): mtnN, 5'-methylthioadenosine/S-adenosylhomocysteine nucleosidase (B5Z0D9; by sequence model)
- Escherichia coli O17:K52:H18 (strain UMN026 / ExPEC): mtnN, 5'-methylthioadenosine/S-adenosylhomocysteine nucleosidase (B7N828; by sequence model)
- Escherichia coli O1:K1 / APEC: mtnN, 5'-methylthioadenosine/S-adenosylhomocysteine nucleosidase (A1A7K5; by sequence model)
- Escherichia coli O6:H1 (strain CFT073 / ATCC 700928 / UPEC): mtnN, 5'-methylthioadenosine/S-adenosylhomocysteine nucleosidase (P0AF13; by sequence model)
- Escherichia coli O6:K15:H31 (strain 536 / UPEC): mtnN, 5'-methylthioadenosine/S-adenosylhomocysteine nucleosidase (Q0TLH2; by sequence model)
- Escherichia coli O7:K1 (strain IAI39 / ExPEC): mtnN, 5'-methylthioadenosine/S-adenosylhomocysteine nucleosidase (B7NIC2; by sequence model)
- Escherichia coli O8 (strain IAI1): mtnN, 5'-methylthioadenosine/S-adenosylhomocysteine nucleosidase (B7M1A0; by sequence model)
- Escherichia coli O81 (strain ED1a): mtnN, 5'-methylthioadenosine/S-adenosylhomocysteine nucleosidase (B7MP21; by sequence model)
- Escherichia coli O9:H4 (strain HS): mtnN, 5'-methylthioadenosine/S-adenosylhomocysteine nucleosidase (A7ZWA7; by sequence model)
- Escherichia fergusonii (strain ATCC 35469 / DSM 13698 / CCUG 18766 / IAM 14443 / JCM 21226 / LMG 7866 / NBRC 102419 / NCTC 12128 / CDC 0568-73): mtnN, 5'-methylthioadenosine/S-adenosylhomocysteine nucleosidase (B7LWC0; by sequence model)
- Exiguobacterium artemiae (strain DSM 17290 / CCUG 55495 / CIP 109462 / JCM 13490 / 255-15) (Exiguobacterium sibiricum): mtnN, 5'-methylthioadenosine/S-adenosylhomocysteine nucleosidase (B1YJD6; by sequence model)
- Exiguobacterium sp. (strain ATCC BAA-1283 / AT1b): mtnN, 5'-methylthioadenosine/S-adenosylhomocysteine nucleosidase (C4L559; by sequence model)
- Geobacillus kaustophilus (strain HTA426): mtnN, 5'-methylthioadenosine/S-adenosylhomocysteine nucleosidase (Q5KWV9; by sequence model)
- Geobacillus sp. (strain WCH70): mtnN, 5'-methylthioadenosine/S-adenosylhomocysteine nucleosidase (C5D4X9; by sequence model)
- Geobacillus thermodenitrificans (strain NG80-2): mtnN, 5'-methylthioadenosine/S-adenosylhomocysteine nucleosidase (A4IR66; by sequence model)
- Glaesserella parasuis serovar 5 (strain SH0165) (Haemophilus parasuis): mtnN, 5'-methylthioadenosine/S-adenosylhomocysteine nucleosidase (B8F704; by sequence model)
- Haemophilus ducreyi (strain 35000HP / ATCC 700724): mtnN, 5'-methylthioadenosine/S-adenosylhomocysteine nucleosidase (Q7VKK0; by sequence model)
- Haemophilus influenzae (strain 86-028NP): mtnN, 5'-methylthioadenosine/S-adenosylhomocysteine nucleosidase (Q4QL83; by sequence model)
- Haemophilus influenzae (strain ATCC 51907 / DSM 11121 / KW20 / Rd): mtnN, 5'-methylthioadenosine/S-adenosylhomocysteine nucleosidase (P45113; by sequence model)
- Haemophilus influenzae (strain PittEE): mtnN, 5'-methylthioadenosine/S-adenosylhomocysteine nucleosidase (A5UCP4; by sequence model)
- Haemophilus influenzae (strain PittGG): mtnN, 5'-methylthioadenosine/S-adenosylhomocysteine nucleosidase (A5UIX8; by sequence model)
- Halalkalibacterium halodurans (strain ATCC BAA-125 / DSM 18197 / FERM 7344 / JCM 9153 / C-125) (Bacillus halodurans): mtnN, 5'-methylthioadenosine/S-adenosylhomocysteine nucleosidase (Q9KDD4; by sequence model)
- Hamiltonella defensa subsp. Acyrthosiphon pisum (strain 5AT): mtnN, 5'-methylthioadenosine/S-adenosylhomocysteine nucleosidase (C4K6C1; by sequence model)
- Histophilus somni (strain 129Pt) (Haemophilus somnus): mtnN, 5'-methylthioadenosine/S-adenosylhomocysteine nucleosidase (Q0I5K4; by sequence model)
- Histophilus somni (strain 2336) (Haemophilus somnus): mtnN, 5'-methylthioadenosine/S-adenosylhomocysteine nucleosidase (B0URX4; by sequence model)
- Hydrogenovibrio crunogenus (strain DSM 25203 / XCL-2) (Thiomicrospira crunogena): mtnN, 5'-methylthioadenosine/S-adenosylhomocysteine nucleosidase (Q31DQ5; by sequence model)
- Klebsiella pneumoniae subsp. pneumoniae (strain ATCC 700721 / MGH 78578): mtnN, 5'-methylthioadenosine/S-adenosylhomocysteine nucleosidase (A6T4W3; by sequence model)
- Klebsiella variicola (strain 342) (Klebsiella pneumoniae): mtnN, 5'-methylthioadenosine/S-adenosylhomocysteine nucleosidase (B5Y1L0; by sequence model)
- Listeria innocua serovar 6a (strain ATCC BAA-680 / CLIP 11262): mtnN, 5'-methylthioadenosine/S-adenosylhomocysteine nucleosidase (Q92BL9; by sequence model)
- Listeria monocytogenes serotype 4a (strain HCC23): mtnN, 5'-methylthioadenosine/S-adenosylhomocysteine nucleosidase (B8DE17; by sequence model)
- Listeria monocytogenes serotype 4b (strain CLIP80459): mtnN, 5'-methylthioadenosine/S-adenosylhomocysteine nucleosidase (C1KVE1; by sequence model)
- Listeria monocytogenes serotype 4b (strain F2365): mtnN, 5'-methylthioadenosine/S-adenosylhomocysteine nucleosidase (Q71ZH6; by sequence model)
- Listeria monocytogenes serovar 1/2a (strain ATCC BAA-679 / EGD-e): mtnN, 5'-methylthioadenosine/S-adenosylhomocysteine nucleosidase (Q8Y729; by sequence model)
- Listeria welshimeri serovar 6b (strain ATCC 35897 / DSM 20650 / CCUG 15529 / CIP 8149 / NCTC 11857 / SLCC 5334 / V8): mtnN, 5'-methylthioadenosine/S-adenosylhomocysteine nucleosidase (A0AIU3; by sequence model)
- Lysinibacillus sphaericus (strain C3-41): mtnN, 5'-methylthioadenosine/S-adenosylhomocysteine nucleosidase (B1HUJ1; by sequence model)
- Mannheimia succiniciproducens (strain KCTC 0769BP / MBEL55E): mtnN, 5'-methylthioadenosine/S-adenosylhomocysteine nucleosidase (Q65SB6; by sequence model)
- Maridesulfovibrio salexigens (strain ATCC 14822 / DSM 2638 / NCIMB 8403 / VKM B-1763) (Desulfovibrio salexigens): mtnN, 5'-methylthioadenosine/S-adenosylhomocysteine nucleosidase (C6BU87; by sequence model)
- Marinomonas sp. (strain MWYL1): mtnN, 5'-methylthioadenosine/S-adenosylhomocysteine nucleosidase (A6W3C9; by sequence model)
- Mycobacterium bovis (strain ATCC BAA-935 / AF2122/97): mtnN, 5'-methylthioadenosine/S-adenosylhomocysteine nucleosidase (P67657; by similarity)
- Mycobacterium tuberculosis (strain ATCC 25618 / H37Rv): mtnN, 5'-methylthioadenosine/S-adenosylhomocysteine nucleosidase (P9WJM3; by similarity)
- Mycobacterium tuberculosis (strain CDC 1551 / Oshkosh): mtnN, 5'-methylthioadenosine/S-adenosylhomocysteine nucleosidase (P9WJM2; by similarity)
- Oceanobacillus iheyensis (strain DSM 14371 / CIP 107618 / JCM 11309 / KCTC 3954 / HTE831): mtnN, 5'-methylthioadenosine/S-adenosylhomocysteine nucleosidase (Q8EPT8; by sequence model)
- Pasteurella multocida (strain Pm70): mtnN, 5'-methylthioadenosine/S-adenosylhomocysteine nucleosidase (Q9CP62; by sequence model)
- Pectobacterium atrosepticum (strain SCRI 1043 / ATCC BAA-672) (Erwinia carotovora subsp. atroseptica): mtnN, 5'-methylthioadenosine/S-adenosylhomocysteine nucleosidase (Q6D1Z4; by sequence model)
- Pectobacterium carotovorum subsp. carotovorum (strain PC1): mtnN, 5'-methylthioadenosine/S-adenosylhomocysteine nucleosidase (C6DC27; by sequence model)
- Photobacterium profundum (strain SS9): mtnN, 5'-methylthioadenosine/S-adenosylhomocysteine nucleosidase (Q6LUR4; by sequence model)
- Photorhabdus laumondii subsp. laumondii (strain DSM 15139 / CIP 105565 / TT01) (Photorhabdus luminescens subsp. laumondii): mtnN, 5'-methylthioadenosine/S-adenosylhomocysteine nucleosidase (Q7N841; by sequence model)
- Proteus mirabilis (strain HI4320): mtnN, 5'-methylthioadenosine/S-adenosylhomocysteine nucleosidase (B4EUF0; by sequence model)
- Pseudoalteromonas translucida (strain TAC 125): mtnN, 5'-methylthioadenosine/S-adenosylhomocysteine nucleosidase (Q3ILJ7; by sequence model)
- Psychromonas ingrahamii (strain DSM 17664 / CCUG 51855 / 37): mtnN, 5'-methylthioadenosine/S-adenosylhomocysteine nucleosidase (A1STE7; by sequence model)
- Salmonella agona (strain SL483): mtnN, 5'-methylthioadenosine/S-adenosylhomocysteine nucleosidase (B5F8S1; by sequence model)
- Salmonella arizonae (strain ATCC BAA-731 / CDC346-86 / RSK2980): mtnN, 5'-methylthioadenosine/S-adenosylhomocysteine nucleosidase (A9MPK2; by sequence model)
- Salmonella choleraesuis (strain SC-B67): mtnN, 5'-methylthioadenosine/S-adenosylhomocysteine nucleosidase (Q57T48; by sequence model)
- Salmonella dublin (strain CT_02021853): mtnN, 5'-methylthioadenosine/S-adenosylhomocysteine nucleosidase (B5FJ06; by sequence model)
- Salmonella enteritidis PT4 (strain P125109): mtnN, 5'-methylthioadenosine/S-adenosylhomocysteine nucleosidase (B5R3H1; by sequence model)
- Salmonella gallinarum (strain 287/91 / NCTC 13346): mtnN, 5'-methylthioadenosine/S-adenosylhomocysteine nucleosidase (B5RHE5; by sequence model)
- Salmonella heidelberg (strain SL476): mtnN, 5'-methylthioadenosine/S-adenosylhomocysteine nucleosidase (B4TK35; by sequence model)
- Salmonella newport (strain SL254): mtnN, 5'-methylthioadenosine/S-adenosylhomocysteine nucleosidase (B4SUY9; by sequence model)
- Salmonella paratyphi A (strain AKU_12601): mtnN, 5'-methylthioadenosine/S-adenosylhomocysteine nucleosidase (B5BL87; by sequence model)
- Salmonella paratyphi A (strain ATCC 9150 / SARB42): mtnN, 5'-methylthioadenosine/S-adenosylhomocysteine nucleosidase (Q5PD46; by sequence model)
- Salmonella paratyphi B (strain ATCC BAA-1250 / SPB7): mtnN, 5'-methylthioadenosine/S-adenosylhomocysteine nucleosidase (A9N0Q5; by sequence model)
- Salmonella paratyphi C (strain RKS4594): mtnN, 5'-methylthioadenosine/S-adenosylhomocysteine nucleosidase (C0Q5S0; by sequence model)
- Salmonella schwarzengrund (strain CVM19633): mtnN, 5'-methylthioadenosine/S-adenosylhomocysteine nucleosidase (B4TXR1; by sequence model)
- Salmonella typhi: mtnN, 5'-methylthioadenosine/S-adenosylhomocysteine nucleosidase (P60216; by sequence model)
- Salmonella typhimurium (strain LT2 / SGSC1412 / ATCC 700720): mtnN, 5'-methylthioadenosine/S-adenosylhomocysteine nucleosidase (P60217; by sequence model)
- Serratia proteamaculans (strain 568): mtnN, 5'-methylthioadenosine/S-adenosylhomocysteine nucleosidase (A8G9V3; by sequence model)
- Shewanella amazonensis (strain ATCC BAA-1098 / SB2B): mtnN, 5'-methylthioadenosine/S-adenosylhomocysteine nucleosidase (A1S3V6; by sequence model)
- Shewanella baltica (strain OS155 / ATCC BAA-1091): mtnN, 5'-methylthioadenosine/S-adenosylhomocysteine nucleosidase (A3D1T1; by sequence model)
- Shewanella baltica (strain OS185): mtnN, 5'-methylthioadenosine/S-adenosylhomocysteine nucleosidase (A6WKN2; by sequence model)
- Shewanella baltica (strain OS195): mtnN, 5'-methylthioadenosine/S-adenosylhomocysteine nucleosidase (A9L5L1; by sequence model)
- Shewanella baltica (strain OS223): mtnN, 5'-methylthioadenosine/S-adenosylhomocysteine nucleosidase (B8EBS7; by sequence model)
- Shewanella denitrificans (strain OS217 / ATCC BAA-1090 / DSM 15013): mtnN, 5'-methylthioadenosine/S-adenosylhomocysteine nucleosidase (Q12KE6; by sequence model)
- Shewanella frigidimarina (strain NCIMB 400): mtnN, 5'-methylthioadenosine/S-adenosylhomocysteine nucleosidase (Q07YV9; by sequence model)
- Shewanella halifaxensis (strain HAW-EB4): mtnN, 5'-methylthioadenosine/S-adenosylhomocysteine nucleosidase (B0TIS5; by sequence model)
- Shewanella loihica (strain ATCC BAA-1088 / PV-4): mtnN, 5'-methylthioadenosine/S-adenosylhomocysteine nucleosidase (A3QBQ0; by sequence model)
- Shewanella oneidensis (strain ATCC 700550 / JCM 31522 / CIP 106686 / LMG 19005 / NCIMB 14063 / MR-1): mtnN, 5'-methylthioadenosine/S-adenosylhomocysteine nucleosidase (Q8EHA7; by sequence model)
- Shewanella pealeana (strain ATCC 700345 / ANG-SQ1): mtnN, 5'-methylthioadenosine/S-adenosylhomocysteine nucleosidase (A8H191; by sequence model)
- Shewanella piezotolerans (strain WP3 / JCM 13877): mtnN, 5'-methylthioadenosine/S-adenosylhomocysteine nucleosidase (B8CQP2; by sequence model)
- Shewanella putrefaciens (strain CN-32 / ATCC BAA-453): mtnN, 5'-methylthioadenosine/S-adenosylhomocysteine nucleosidase (A4Y4H9; by sequence model)
- Shewanella sediminis (strain HAW-EB3): mtnN, 5'-methylthioadenosine/S-adenosylhomocysteine nucleosidase (A8FSA3; by sequence model)
- Shewanella sp. (strain ANA-3): mtnN, 5'-methylthioadenosine/S-adenosylhomocysteine nucleosidase (A0KZQ7; by sequence model)
- Shewanella sp. (strain MR-4): mtnN, 5'-methylthioadenosine/S-adenosylhomocysteine nucleosidase (Q0HG72; by sequence model)
- Shewanella sp. (strain MR-7): mtnN, 5'-methylthioadenosine/S-adenosylhomocysteine nucleosidase (Q0HSG5; by sequence model)
- Shewanella sp. (strain W3-18-1): mtnN, 5'-methylthioadenosine/S-adenosylhomocysteine nucleosidase (A1RMF2; by sequence model)
- Shewanella woodyi (strain ATCC 51908 / MS32): mtnN, 5'-methylthioadenosine/S-adenosylhomocysteine nucleosidase (B1KI32; by sequence model)
- Shigella boydii serotype 18 (strain CDC 3083-94 / BS512): mtnN, 5'-methylthioadenosine/S-adenosylhomocysteine nucleosidase (B2U303; by sequence model)
- Shigella boydii serotype 4 (strain Sb227): mtnN, 5'-methylthioadenosine/S-adenosylhomocysteine nucleosidase (Q325Y0; by sequence model)
- Shigella dysenteriae serotype 1 (strain Sd197): mtnN, 5'-methylthioadenosine/S-adenosylhomocysteine nucleosidase (Q32JU9; by sequence model)
- Shigella flexneri: mtnN, 5'-methylthioadenosine/S-adenosylhomocysteine nucleosidase (P0AF15; by sequence model)
- Shigella flexneri serotype 5b (strain 8401): mtnN, 5'-methylthioadenosine/S-adenosylhomocysteine nucleosidase (Q0T847; by sequence model)
- Shigella sonnei (strain Ss046): mtnN, 5'-methylthioadenosine/S-adenosylhomocysteine nucleosidase (Q3Z5J8; by sequence model)
- Shouchella clausii (strain KSM-K16) (Alkalihalobacillus clausii): mtnN, 5'-methylthioadenosine/S-adenosylhomocysteine nucleosidase (Q5WHL7; by sequence model)
- Sodalis glossinidius (strain morsitans): mtnN, 5'-methylthioadenosine/S-adenosylhomocysteine nucleosidase (Q2NVP7; by sequence model)
- Staphylococcus aureus (strain COL): mtnN, 5'-methylthioadenosine/S-adenosylhomocysteine nucleosidase (Q5HFG2; by sequence model)
- Staphylococcus aureus (strain JH1): mtnN, 5'-methylthioadenosine/S-adenosylhomocysteine nucleosidase (A6U271; by sequence model)
- Staphylococcus aureus (strain JH9): mtnN, 5'-methylthioadenosine/S-adenosylhomocysteine nucleosidase (A5ITC6; by sequence model)
- Staphylococcus aureus (strain MRSA252): mtnN, 5'-methylthioadenosine/S-adenosylhomocysteine nucleosidase (Q6GGA2; by sequence model)
- Staphylococcus aureus (strain MSSA476): mtnN, 5'-methylthioadenosine/S-adenosylhomocysteine nucleosidase (Q6G8W9; by sequence model)
- Staphylococcus aureus (strain MW2): mtnN, 5'-methylthioadenosine/S-adenosylhomocysteine nucleosidase (Q7A0R5; by sequence model)
- Staphylococcus aureus (strain Mu3 / ATCC 700698): mtnN, 5'-methylthioadenosine/S-adenosylhomocysteine nucleosidase (A7X306; by sequence model)
- Staphylococcus aureus (strain Mu50 / ATCC 700699): mtnN, 5'-methylthioadenosine/S-adenosylhomocysteine nucleosidase (Q99TQ0; by sequence model)
- Staphylococcus aureus (strain N315): mtnN, 5'-methylthioadenosine/S-adenosylhomocysteine nucleosidase (Q7A5B0; by sequence model)
- Staphylococcus aureus (strain NCTC 8325 / PS 47): mtnN, 5'-methylthioadenosine/S-adenosylhomocysteine nucleosidase (Q2FXX8; by sequence model)
- Staphylococcus aureus (strain Newman): mtnN, 5'-methylthioadenosine/S-adenosylhomocysteine nucleosidase (A6QHE1; by sequence model)
- Staphylococcus aureus (strain USA300 / TCH1516): mtnN, 5'-methylthioadenosine/S-adenosylhomocysteine nucleosidase (A8Z4D8; by sequence model)
- Staphylococcus aureus (strain USA300): mtnN, 5'-methylthioadenosine/S-adenosylhomocysteine nucleosidase (Q2FGC5; by sequence model)
- Staphylococcus aureus (strain bovine RF122 / ET3-1): mtnN, 5'-methylthioadenosine/S-adenosylhomocysteine nucleosidase (Q2YT29; by sequence model)
- Staphylococcus carnosus (strain TM300): mtnN, 5'-methylthioadenosine/S-adenosylhomocysteine nucleosidase (B9DNJ2; by sequence model)
- Staphylococcus epidermidis (strain ATCC 12228 / FDA PCI 1200): mtnN, 5'-methylthioadenosine/S-adenosylhomocysteine nucleosidase (Q8CP08; by sequence model)
- Staphylococcus epidermidis (strain ATCC 35984 / DSM 28319 / BCRC 17069 / CCUG 31568 / BM 3577 / RP62A): mtnN, 5'-methylthioadenosine/S-adenosylhomocysteine nucleosidase (Q5HNU8; by sequence model)
- Staphylococcus haemolyticus (strain JCSC1435): mtnN, 5'-methylthioadenosine/S-adenosylhomocysteine nucleosidase (Q4L6V0; by sequence model)
- Staphylococcus saprophyticus subsp. saprophyticus (strain ATCC 15305 / DSM 20229 / NCIMB 8711 / NCTC 7292 / S-41): mtnN, 5'-methylthioadenosine/S-adenosylhomocysteine nucleosidase (Q49Y40; by sequence model)
- Thermotoga maritima (strain ATCC 43589 / DSM 3109 / JCM 10099 / NBRC 100826 / MSB8): mtnN, 5'-methylthioadenosine/S-adenosylhomocysteine nucleosidase (Q9X0L3; by similarity)
- Tolumonas auensis (strain DSM 9187 / NBRC 110442 / TA 4): mtnN, 5'-methylthioadenosine/S-adenosylhomocysteine nucleosidase (C4LAP0; by sequence model)
- Treponema pallidum (strain DSM 117211 / Nichols): mtnN, 5'-methylthioadenosine/S-adenosylhomocysteine nucleosidase (P96122; by similarity)
- Vibrio atlanticus (strain LGP32) (Vibrio splendidus (strain Mel32)): mtnN, 5'-methylthioadenosine/S-adenosylhomocysteine nucleosidase (B7VJ21; by sequence model)
- Vibrio campbellii (strain ATCC BAA-1116): mtnN, 5'-methylthioadenosine/S-adenosylhomocysteine nucleosidase (A7MXP2; by sequence model)
- Vibrio cholerae serotype O1 (strain ATCC 39315 / El Tor Inaba N16961): mtnN, 5'-methylthioadenosine/S-adenosylhomocysteine nucleosidase (Q9KPI8; by sequence model)
- Vibrio cholerae serotype O1 (strain ATCC 39541 / Classical Ogawa 395 / O395): mtnN, 5'-methylthioadenosine/S-adenosylhomocysteine nucleosidase (A5F5R2; by sequence model)
- Vibrio cholerae serotype O1 (strain M66-2): mtnN, 5'-methylthioadenosine/S-adenosylhomocysteine nucleosidase (C3LQF1; by sequence model)
- Vibrio parahaemolyticus serotype O3:K6 (strain RIMD 2210633): mtnN, 5'-methylthioadenosine/S-adenosylhomocysteine nucleosidase (Q87SE5; by sequence model)
- Vibrio vulnificus (strain CMCP6): mtnN, 5'-methylthioadenosine/S-adenosylhomocysteine nucleosidase (Q8DEM9; by sequence model)
- Vibrio vulnificus (strain YJ016): mtnN, 5'-methylthioadenosine/S-adenosylhomocysteine nucleosidase (Q7MNT0; by sequence model)
- Yersinia enterocolitica serotype O:8 / biotype 1B (strain NCTC 13174 / 8081): mtnN, 5'-methylthioadenosine/S-adenosylhomocysteine nucleosidase (A1JJQ6; by sequence model)
- Yersinia pestis: mtnN, 5'-methylthioadenosine/S-adenosylhomocysteine nucleosidase (Q7CKD4; by sequence model)
- Yersinia pestis (strain Pestoides F): mtnN, 5'-methylthioadenosine/S-adenosylhomocysteine nucleosidase (A4TPX2; by sequence model)
- Yersinia pestis bv. Antiqua (strain Angola): mtnN, 5'-methylthioadenosine/S-adenosylhomocysteine nucleosidase (A9R1E0; by sequence model)
- Yersinia pestis bv. Antiqua (strain Antiqua): mtnN, 5'-methylthioadenosine/S-adenosylhomocysteine nucleosidase (Q1C3X7; by sequence model)
- Yersinia pestis bv. Antiqua (strain Nepal516): mtnN, 5'-methylthioadenosine/S-adenosylhomocysteine nucleosidase (Q1CLU1; by sequence model)
- Yersinia pseudotuberculosis serotype I (strain IP32953): mtnN, 5'-methylthioadenosine/S-adenosylhomocysteine nucleosidase (Q66EE6; by sequence model)
- Yersinia pseudotuberculosis serotype IB (strain PB1/+): mtnN, 5'-methylthioadenosine/S-adenosylhomocysteine nucleosidase (B2K553; by sequence model)
- Yersinia pseudotuberculosis serotype O:1b (strain IP 31758): mtnN, 5'-methylthioadenosine/S-adenosylhomocysteine nucleosidase (A7FM04; by sequence model)
- Yersinia pseudotuberculosis serotype O:3 (strain YPIII): mtnN, 5'-methylthioadenosine/S-adenosylhomocysteine nucleosidase (B1JK17; by sequence model)

Literature: PMID:31669585, PMID:18342331, PMID:3911944, PMID:19249293, PMID:28862845, PMID:31274299
